6-Phosphogluco-Amylopectins (cpd22190) in ModelSEED biochemistry

Synonyms: a 6-phosphogluco-amylopectin

MetaCyc 6-Phosphogluco-Amylopectins

Formed in:
- H2O + ATP + Starch <=> Phosphate + AMP + 6-Phosphogluco-Amylopectins (rxn22524, EC 2.7.9.4)
Consumed in:
- H2O + ATP + 6-Phosphogluco-Amylopectins <=> Phosphate + AMP + 6-Phosphoglc-3-Phosphoglc-Amylopectins (rxn22526, EC 2.7.9.5)
- H2O + 6-Phosphogluco-Amylopectins <=> Phosphate + Amylopectin (rxn22733)
- H2O + 6-Phosphogluco-Amylopectins <=> Phosphate + CPD-13198 (rxn22737, EC 3.1.3.-)